estradiol-17-benzoate
Rattus norvegicus, Comparative Toxicogenomics Database, MeSH C514340

Interactions in context:
- [Genistein co-treated with estradiol-17-benzoate co-treated with Progesterone] results in increased expression of ADCY2 protein (PMID 26529183)
- [Genistein co-treated with estradiol-17-benzoate] results in increased expression of ADCY2 protein (PMID 26529183)
- [Genistein co-treated with estradiol-17-benzoate co-treated with Progesterone] results in increased expression of CFTR mRNA (PMID 26529183)
- [Genistein co-treated with estradiol-17-benzoate co-treated with Progesterone] results in increased expression of CFTR protein (PMID 26529183)
- [Genistein co-treated with estradiol-17-benzoate] results in increased expression of CFTR mRNA (PMID 26529183)
- [Genistein co-treated with estradiol-17-benzoate] results in increased expression of CFTR protein (PMID 26529183)
